References for The Goadsporin Immunity Protein, GodI (GodI) Family (TC 9.B.76)
============================================================

Onaka, H., M. Nakaho, K. Hayashi, Y. Igarashi, and T. Furumai. (2005). Cloning and characterization of the goadsporin biosynthetic gene cluster from Streptomyces sp. TP-A0584. Microbiol. 151: 3923-3933.